Relations of Homo sapiens PPP2R3A in Comparative Toxicogenomics Database, through Pathway Commons
This database curates links between chemicals and genes. Its gene-to-gene pairs are inferred by rule, often only because both genes are linked to the same chemical, so the cited papers may not show a direct effect.

PPP2R3A has its state changed by AQP7 [PMID 11972053, 32406909]; AQP9 [PMID 11972053, 19341753, 32406909]; AS3MT [PMID 28537708, 32406909]; CTSL [PMID 23968587, 32406909]; GSTO1 [PMID 16930657, 32406909]; PNP [PMID 12928150, 19248796, 32406909]; SLCO1B1 [PMID 16479312, 32406909].
PPP2R3A is affected by (-)-epigallocatechin 3-gallate [PMID 22079256]; Arsenic [PMID 25304211]; CGP 52608 [PMID 28238834]; Copper [PMID 30911355]; Enterolactone [PMID 19167446]; FR900359 [PMID 37730182]; Nicotine [PMID 16949557]; Vitamin E [PMID 19244175]; aflatoxin B1 [PMID 27153756]; aristolochic acid A [PMID 33212167]; arsenite(3-) [PMID 32406909]; benzo[a]pyrene [PMID 27901495]; benzo[e]pyrene [PMID 30157460]; calcitriol [PMID 16002434]; chelator [PMID 30911355]; coumestrol [PMID 19167446]; doxorubicin [PMID 29803840]; ketoconazole [PMID 36621641]; methapyrilene [PMID 30157460]; mifepristone [PMID 17584828]; perfluorohexanesulfonic acid [PMID 25812627]; perfluorooctanoic acid [PMID 25812627]; phenobarbital [PMID 19159669, 23091169]; potassium chromate [PMID 22079256]; potassium dichromate [PMID 23718831].
PPP2R3A is affected by silicon dioxide [PMID 25351596]; sodium arsenite [PMID 22714537, 29361514, 35314868]; sunitinib [PMID 31533062]; valproic acid [PMID 23179753, 25979313].
PPP2R3A is in a complex with G3BP1; RORA.